Caption: IDO pathway and inhibitors.Notes: Tryptophan catabolism through the kynurenine pathway involves IDO an intracellular rate limiting enzyme and possible natural and synthetic inhibitors of this enzyme acting through various routes. IDO serves as an apoenzyme which is encoded by the Indo gene, this gene is upregulated by JAK/STAT signaling pathway induced by IFN-γ, cyclooxygenase-mediating prostaglandin E2, TNF-α and LPS regulated by NF-κB. In contrast, it is downregulated by BIN gene, IL-4, nitric oxide and TGF-β through mRNA degradation pathway. Apart from the natural and synthetic inhibitors certain tryptophan active products, such as tryptamine and DMT, also serve as modulators of this enzyme.Abbreviations: COX-2, cyclooxygenase-2; DMT, N-dimethyltryptamine; IDO, indoleamine 2,3-dioxygenase; IFN- γ, interferon gamma; IL, interleukin; JAK, Janus kinase; LPS, lipopolysaccharides; mRNA, messenger RNA; NAD, aldehyde dehydrogenase; NF-κB, nuclear factor kappa light chain enhancer of activated B cells; PG, prostaglandin; PGE2, prostaglandin E2; STAT, signal transducers and activators of transcription; TGF- β, transforming growth factor β; TNF, tumor necrosis factor; T-reg, T-regulatory cells.
Paper: Nanomedicine and cancer immunotherapy: focus on indoleamine 2,3-dioxygenase inhibitors. Bilal Zulfiqar, et al. Onco Targets Ther. 2017;10:463-476. PMC5268369, Figure 1
Pathway figure: IDO pathway and inhibitors.Notes: Tryptophan catabolism through the kynurenine pathway involves IDO an intracellular rate limiting enzyme and possible natural and synthetic inhibitors of this enzyme acting through various routes
